Renal hypouricemia
KEGG disease H00948
Category: Urinary system disease

Renal hypouricemia (RHUC) is a disorder characterized by impaired uric acid reabsorption at the apical membrane of proximal renal tubule cells, and high urinary urate excretion. Renal urate reabsorption is controlled via two proximal tubular urate transporters: apical URAT1 (SLC22A12) and basolateral GLUT9 (SLC2A9). And it has been suggested that RHUC is caused by mutations in URAT1 or GLUT9. Most of patients were asymptomatic, but some had nephrolithiasis or were predisposed to exercise-induced acute renal failure.

[Genes]
  (RHUC1) SLC22A12 (solute carrier family 22 member 12)
  (RHUC2) SLC2A9 (solute carrier family 2 member 9)

[Classification]
  Human diseases in ICD-11 classification > 16 Diseases of the genitourinary system > Diseases of the urinary system > GB90  Certain specified disorders of kidney or ureter

[Cross-references]
  ICD-11: GB90.4Y
  MeSH: C537757
  OMIM: 220150 612076

[References]
  Dinour D et al. Homozygous SLC2A9 mutations cause severe renal hypouricemia. J Am Soc Nephrol 21:64-72 (2010) doi:10.1681/ASN.2009040406
  Dinour D et al. Two novel homozygous SLC2A9 mutations cause renal hypouricemia type 2. Nephrol Dial Transplant 27:1035-41 (2012) doi:10.1093/ndt/gfr419
  Jutabha P et al. Human sodium phosphate transporter 4 (hNPT4/SLC17A3) as a common renal secretory pathway for drugs and urate. J Biol Chem 285:35123-32 (2010) doi:10.1074/jbc.M110.121301
